# N-succinyl-L-2,6-diaminoheptanedioate:2-oxoglutarate amino-transferase
KEGG reaction R04475

[Equation]
N-Succinyl-LL-2,6-diaminoheptanedioate + 2-Oxoglutarate <=> N-Succinyl-2-L-amino-6-oxoheptanedioate + L-Glutamate

[Compounds]
- L-Glutamate (C00025, C5H9NO4)
- 2-Oxoglutarate (C00026, C5H6O5)
- N-Succinyl-LL-2,6-diaminoheptanedioate (C04421, C11H18N2O7)
- N-Succinyl-2-L-amino-6-oxoheptanedioate (C04462, C11H15NO8)

[Substrate-product pairs]
- L-Glutamate / 2-Oxoglutarate (RC00006)
- N-Succinyl-LL-2,6-diaminoheptanedioate / N-Succinyl-2-L-amino-6-oxoheptanedioate (RC00006)

[Pathways]
- Lysine biosynthesis (map00300)
- Metabolic pathways (map01100)
- Microbial metabolism in diverse environments (map01120)
- Biosynthesis of amino acids (map01230)

[Modules]
- Lysine biosynthesis, succinyl-DAP pathway, aspartate => lysine (M00016)

[Enzymes]
- succinyldiaminopimelate transaminase (EC 2.6.1.17)

[Orthologs]
- acetylornithine/N-succinyldiaminopimelate aminotransferase (argD, K00821): E. coli argD
- N-succinyldiaminopimelate aminotransferase (dapC, K14267)

[Cross-references]
- RHEA: 11963
